Complex: LSM1-7-PAT1 complex, variant LSM1A-LSM3B-LSM6B-PAT1H1
Organism: Arabidopsis thaliana
Complex Portal accession: CPX-1394
Assembly: Heterooctamer

A cytoplasmic complex essential for P-body formation and deadenylation-dependent decapping of mRNA thereby regulating mRNA decay and subsequent degradation by the 5-to-3-prime pathway. Loss of LMS1 subunits leads to a range of severe developmental abnormalities.

Properties: Based on data from mammalian and yeast orthologues the LSM1-7 ring forms first and subsequently binds Pat1 and the relevant mRNA. Arabidopsis has 2 loci for LSM1, LSM3 & LSM6 each and 3 for PAT1 resulting in a large range of variants.

Gene Ontology: P-body (GO:0000932); mRNA binding (GO:0003729); deadenylation-dependent decapping of nuclear-transcribed mRNA (GO:0000290); Lsm1-7-Pat1 complex (GO:1990726)

Components:
- PAT1H1 (Protein PAT1 homolog 1, UniProt F4J077), 1 copy
- LSM4 (Sm-like protein LSM4, UniProt F4K4E3), 1 copy
- LSM6B (Sm-like protein LSM36B, UniProt O22823), 1 copy
- LSM2 (Sm-like protein LSM2, UniProt Q1H595), 1 copy
- LSM1A (Sm-like protein LSM1A, UniProt Q945P8), 1 copy
- LSM3B (Sm-like protein LSM3B, UniProt Q9C6K5), 1 copy
- LSM5 (Sm-like protein LSM5, UniProt Q9FKB0), 1 copy
- LSM7 (Sm-like protein LSM7, UniProt Q9SI54), 1 copy

Evidence: biological system reconstruction evidence based on inference from background scientific knowledge used in manual assertion (ECO:0005547)
References: PMID 25603932, PMID 23620288, PMID 23221597